Phospholipid metabolism in Ureaplasma urealyticum serovar 10 (strain ATCC 33699 / Western)

Class: Lipid metabolism

Member: Phosphate acyltransferase, gene plsX (UUR10_0197), UniProt B5ZB12, EC 2.3.1.274
  a fatty acyl-[ACP] + phosphate = an acyl phosphate + holo-[ACP] [RHEA:42292]
  Location: Cytoplasm
  Function: Catalyzes the reversible formation of acyl-phosphate (acyl-PO(4)) from acyl-[acyl-carrier-protein] (acyl-ACP). This enzyme utilizes acyl-ACP as fatty acyl donor, but not acyl-CoA.
  Evidence for the pathway: by sequence model
Member: Glycerol-3-phosphate acyltransferase, gene plsY (UUR10_0448), UniProt B5ZBQ1, EC 2.3.1.275
  an acyl phosphate + sn-glycerol 3-phosphate = a 1-acyl-sn-glycero-3-phosphate + phosphate [RHEA:34075]
  Location: Cell membrane; Multi-pass membrane protein
  Function: Catalyzes the transfer of an acyl group from acyl-phosphate (acyl-PO(4)) to glycerol-3-phosphate (G3P) to form lysophosphatidic acid (LPA). This enzyme utilizes acyl-phosphate as fatty acyl donor, but not acyl-CoA or acyl-ACP.
  Evidence for the pathway: by sequence model
